Ortholog: nickel transport system permease protein
KEGG ortholog K15585
Symbol: nikB, cntB

Pathways
  ABC transporters (map02010)

Genes in model organisms
  Escherichia coli K-12 MG1655: nikB
